Relations of Homo sapiens galactitol in Recon X, through Pathway Commons
These relations were computed from reaction records, so a cited paper may support only one of the underlying steps.

galactitol is produced from D-galactopyranose [PMID 12704219].
galactitol is used to produce D-galactopyranose [PMID 12704219].